Organism: Mus musculus
Source: iPTMnet
Note: the organism is that of the substrates

Substrates (phosphorylation sites) (2):
- Mapt (microtubule-associated protein tau): S554 (UniProt); PMID 15705853
- Nrgn (neurogranin): S36 (UniProt); PMID 23462742

Enzyme: PHK
